LexA regulon
Acidothermus cellulolyticus 11B, RegPrecise 3

Biological process: SOS response
Effector: DNA damage
Regulator family: LexA
Regulator locus tag: Acel_1479
Regulog: LexA - Frankineae/Propionibacterineae/Pseudonocardiaceae
Regulator type: Transcription factor
Regulation mode: repressor
Size: 8 genes in 5 operons
Method: comparative genomics reconstruction; positions are relative to the first gene's start codon

Regulated operons:
- lexA. Sites: TCGAACACGCGTTCGA at -177 (score 5.9); TCGAACGGGTGTACGA at -161 (score 5.3); TCGAACTGGTGTTTGA at -106 (score 5.1). Genes: lexA (Acel_1479): SOS-response repressor and protease LexA (EC 3.4.21.88).
- uvrD. Site: CCGGCCACGTGATCGT at 29 (score 3.6). Genes: uvrD (Acel_0375): ATP-dependent DNA helicase II.
- dprA. Sites: TCGAACGCGCCTTGGA at -151 (score 4.3); GCGAACACGTGGACGA at -46 (score 4.3). Genes: dprA (Acel_1548): DNA protecting protein DprA.
- ruvC-ruvA-ruvB. Site: CCGAACATGCGTTCGA at 15 (score 5.5). Genes: ruvC (Acel_1345): Crossover junction endodeoxyribonuclease RuvC (EC 3.1.22.4); ruvA (Acel_1344): Holliday junction DNA helicase RuvA; ruvB (Acel_1343): Holliday junction DNA helicase RuvB.
- recA-recX. Site: TCGAACATCTGTTCGG at -142 (score 5.6). Genes: recA (Acel_1492): Recombinase A; recX (Acel_1491): Regulatory protein RecX.
